MCI 826
Oryctolagus cuniculus, Comparative Toxicogenomics Database, MeSH C077265

MCI 826 results in decreased activity of protein:
- ALOX5 (PMID 2724698)
